RPB5 (SGD:S000000358)
GO-CAM causal activity model. Organism: Saccharomyces cerevisiae S288C.

Annotated activities:
- RPB5 acts in transcription by RNA polymerase III [PMID 17179178]
- RPB5 acts in transcription by RNA polymerase I [PMID 17179178]
- RPB5 acts in tRNA transcription by RNA polymerase III [PMID 3905793]
- RPB5 acts in transcription by RNA polymerase II [PMID 9860960]
Other statements:
- RPB5 (contributes to DNA-directed RNA polymerase activity) [PMID 3905793]
- RPB5 (contributes to DNA-directed RNA polymerase activity) [PMID 8288647]
- RPB5 (contributes to DNA-directed RNA polymerase activity) [PMID 9837969]
- RPB5 (contributes to RNA-directed RNA polymerase activity) [PMID 18004386]
- RPB5 (part of RNA polymerase I complex) [PMID 11486042]
- RPB5 (part of RNA polymerase II, core complex) [PMID 2186966]
- RPB5 (part of RNA polymerase III complex) [PMID 10611227]